Relations between molecules in a Homo sapiens pathway from PathBank.
The pairs below are inferred automatically from reactions and complexes. Any citations are for those, not for the pair itself.

ACAT1 catalyses a step that precedes the step catalysed by ACAT2 [PMID 5725512, 15733928, 17371050]; HMGCS2 [PMID 676035, 3709573, 5725512, 7893153, 11479731, 17371050].
ACAT2 catalyses a step that precedes the step catalysed by ACAT1 [PMID 5725512, 15733928, 17371050]; HMGCS2 [PMID 1358203, 7893153, 15733928].
CYP51A1 catalyses a step that precedes the step catalysed by TM7SF2 [PMID 2007571, 3771545, 8619637, 11969204, 12618959, 16784888 and 1 more].
DHCR24 catalyses a step that precedes the step catalysed by CYP51A1, MSMO1; EBP [PMID 10391218, 10391219, 11519011, 14404284, 17984220, 19520779 and 2 more]; SC5D [PMID 3037232, 10344195, 10786622, 11519011, 12189593, 17984220 and 2 more].
EBP catalyses a step that precedes the step catalysed by DHCR24 [PMID 3037232, 9894009, 10391219, 11519011, 12133002, 17984220 and 2 more]; SC5D [PMID 2422166, 3997841, 9291139, 9894009, 10344195, 10391218 and 8 more].
FDFT1 catalyses a step that precedes the step catalysed by SQLE [PMID 7864626, 10666321, 10896663].
FDPS catalyses a step that precedes the step catalysed by GGPS1 [PMID 7295734, 9741684, 10026212, 16684881, 16698791, 33246356].
GGPS1 catalyses a step that precedes the step catalysed by FDPS [PMID 7295734, 9741684, 10026212, 16684881, 16698791, 33246356].
HMGCS2 catalyses a step that precedes the step catalysed by ACAT1 [PMID 676035, 3709573, 5725512, 7893153, 11479731, 17371050]; ACAT2 [PMID 1358203, 7893153, 15733928].
LSS catalyses a step that precedes the step catalysed by CYP51A1 [PMID 2007571, 3771545, 5918048, 8593458, 8619637, 11969204 and 2 more]; DHCR24 [PMID 1577721, 3356951, 3746668, 5918048, 8593458, 14404284 and 3 more].
MSMO1 catalyses a step that precedes the step catalysed by NSDHL [PMID 240818, 4401584, 7228857, 8663358, 10710235, 12829805 and 1 more].
MVD catalyses a step that precedes the step catalysed by FDPS [PMID 7295734, 8188698, 8626466, 9741684, 10026212, 16684881 and 2 more]; GGPS1 [PMID 6833883, 8626466, 9741684, 10026212, 16684881, 16698791 and 6 more].
NSDHL catalyses a step that precedes the step catalysed by HSD17B7 [PMID 4401584, 10710235, 11969204, 12829805, 14506130].
SC5D catalyses a step that precedes the step catalysed by DHCR24, EBP.
SQLE catalyses a step that precedes the step catalysed by LSS [PMID 5918048, 8593458, 10666321, 14766201].
TM7SF2 catalyses a step that precedes the step catalysed by DHCR24; MSMO1 [PMID 16784888].
4a-Carboxy-4b-methyl-5a-cholesta-8,24-dien-3b-ol is consumed under control of NSDHL.
Coenzyme A is consumed under control of ACAT1, ACAT2.
Each of acetoacetyl-CoA, acetyl-CoA is consumed under control of ACAT1, ACAT2, HMGCS2.
water is consumed under control of HMGCS2.
squalene is consumed under control of SQLE [PMID 10666321].
(S)-2,3-epoxysqualene is consumed under control of LSS [PMID 5918048, 8593458, 14766201, 17925399, 17925400, 18830876 and 1 more].
(3S)-3-hydroxy-3-methylglutaryl-CoA is consumed under control of HMGCR [PMID 2991281, 6833883, 17015489, 18216769].
hexadecanoic acid is consumed under control of LIPA, SOAT1.
(R)-5-diphosphomevalonic acid is consumed under control of MVD [PMID 6833883, 8188698, 8626466, 17015489, 18216769].
prenyl diphosphate is consumed under control of FDPS, GGPS1 [PMID 9741684, 10026212, 16684881, 33246356]; IDI1.
cholesterol is consumed under control of DHCR24, LIPA; SOAT1 [PMID 8049197, 8407899, 9020103, 9756920, 9857049, 10438503 and 4 more].
5alpha-cholesta-7,24-dien-3beta-ol is consumed under control of DHCR24 [PMID 3037232, 11519011, 17984220, 19520779, 19520780].
lanosterol is consumed under control of CYP51A1 [PMID 2007571, 3771545, 8619637, 11969204, 18694951, 20149798]; DHCR24 [PMID 1577721, 3356951, 3746668, 14404284, 23050906, 24095826].
isopentenyl diphosphate is consumed under control of FDPS, GGPS1, IDI1.
5alpha-cholest-7-en-3beta-ol is consumed under control of DHCR24; EBP [PMID 11111101]; SC5D [PMID 10344195, 10786622, 12189593, 12812989, 14404284, 26114596].
geranyl diphosphate is consumed under control of FDPS, GGPS1 [PMID 9741684, 10026212, 16684881].
2-trans,6-trans-farnesyl diphosphate is consumed under control of FDFT1.
(R)-5-phosphomevalonic acid is consumed under control of PMVK.
desmosterol is consumed under control of DHCR24 [PMID 6833883, 11519011, 17015489, 17984220, 18216769, 19520779 and 2 more].
cholesta-5,7-dien-3beta-ol is consumed under control of DHCR24, EBP, SC5D.
4,4-dimethyl-5alpha-cholesta-8,14,24-trien-3beta-ol is consumed under control of TM7SF2 [PMID 12618959, 16784888].
zymosterol is consumed under control of DHCR24 [PMID 11519011, 14404284, 17984220, 19520779, 19520780, 26114596]; EBP [PMID 2422166, 9894009, 10391218, 10391219, 12133002].
14-demethyllanosterol is consumed under control of DHCR24, MSMO1.
mevalonic acid is consumed under control of MVK [PMID 9392419].
Each of 7-dehydrodesmosterol, 24,25-dihydrolanosterol is consumed under control of DHCR24.
3-Keto-4-methylzymosterol is consumed under control of HSD17B7.
4a-Carboxy-4b-methyl-5a-cholesta-8,24-dien-3b-ol is used to produce 3-Keto-4-methylzymosterol.
Coenzyme A is used to produce acetyl-CoA.
acetoacetyl-CoA is used to produce (3S)-3-hydroxy-3-methylglutaryl-CoA, Coenzyme A, acetyl-CoA.
acetyl-CoA is used to produce (3S)-3-hydroxy-3-methylglutaryl-CoA, Coenzyme A, acetoacetyl-CoA.
water is used to produce (3S)-3-hydroxy-3-methylglutaryl-CoA, Coenzyme A.
squalene is used to produce (S)-2,3-epoxysqualene [PMID 1964954, 10666321].
(S)-2,3-epoxysqualene is used to produce lanosterol [PMID 5918048, 8593458, 14766201, 17925399, 17925400, 18830876 and 1 more].
(3S)-3-hydroxy-3-methylglutaryl-CoA is used to produce Coenzyme A, mevalonic acid.
hexadecanoic acid is used to produce cholesteryl ester, water.
(R)-5-diphosphomevalonic acid is used to produce isopentenyl diphosphate.
prenyl diphosphate is used to produce isopentenyl diphosphate; geranyl diphosphate [PMID 9741684, 10026212, 16684881, 33246356].
cholesterol is used to produce water; cholesteryl ester [PMID 4335615, 4340992, 8049197, 8407899, 9756920, 9829992 and 7 more]; desmosterol [PMID 11111101].
5alpha-cholesta-7,24-dien-3beta-ol is used to produce 5alpha-cholest-7-en-3beta-ol [PMID 7946524, 17984220, 19520779, 19520780]; 7-dehydrodesmosterol [PMID 3997841, 10344195, 12189593, 12812989].
lanosterol is used to produce 4,4-dimethyl-5alpha-cholesta-8,14,24-trien-3beta-ol [PMID 2007571, 3771545, 7946524, 8619637, 10405341, 11111101 and 2 more]; 24,25-dihydrolanosterol [PMID 14404284, 23050906, 24095826]; formic acid.
isopentenyl diphosphate is used to produce 2-trans,6-trans-farnesyl diphosphate, geranyl diphosphate, prenyl diphosphate.
5alpha-cholest-7-en-3beta-ol is used to produce 5alpha-cholesta-7,24-dien-3beta-ol [PMID 7946524]; 5alpha-cholest-8-en-3beta-ol [PMID 4475632, 5810070, 11111101, 12133002]; cholesta-5,7-dien-3beta-ol [PMID 10344195, 12189593, 12812989, 14404284, 26114596].
geranyl diphosphate is used to produce 2-trans,6-trans-farnesyl diphosphate.
2-trans,6-trans-farnesyl diphosphate is used to produce squalene.
(R)-5-phosphomevalonic acid is used to produce (R)-5-diphosphomevalonic acid.
desmosterol is used to produce cholesterol [PMID 6833883, 11111101, 11519011, 17015489, 17984220, 18216769 and 2 more].
cholesta-5,7-dien-3beta-ol is used to produce 5alpha-cholest-7-en-3beta-ol, 7-dehydrodesmosterol, 8-Dehydrocholesterol, calciol; cholesterol [PMID 9465114, 14404284, 15670717, 26114596].
4,4-dimethyl-5alpha-cholesta-8,14,24-trien-3beta-ol is used to produce 14-demethyllanosterol [PMID 7946524, 9878250, 11969204, 12618959, 16784888].
zymosterol is used to produce 5alpha-cholesta-7,24-dien-3beta-ol [PMID 2422166, 10391218, 10391219]; 5alpha-cholest-8-en-3beta-ol [PMID 9291139, 9638657, 11519011, 12162789, 14404284, 17984220 and 3 more].
14-demethyllanosterol is used to produce 4a-Carboxy-4b-methyl-5a-cholesta-8,24-dien-3b-ol [PMID 6299366, 7430141, 14653780]; 4,4-Dimethyl-5a-cholesta-8-en-3b-ol.
4alpha-methylzymosterol is used to produce zymosterol [PMID 11108725].
mevalonic acid is used to produce (R)-5-phosphomevalonic acid.
7-dehydrodesmosterol is used to produce desmosterol [PMID 9465114, 10329655, 11111101]; cholesta-5,7-dien-3beta-ol.
24,25-dihydrolanosterol is used to produce lanosterol.
3-Keto-4-methylzymosterol is used to produce 4alpha-methylzymosterol.
Each of ACAT1, ACAT2 controls production of Coenzyme A, acetoacetyl-CoA, acetyl-CoA.
CYP51A1 controls production of 4,4-dimethyl-5alpha-cholesta-8,14,24-trien-3beta-ol [PMID 2007571, 3771545, 8619637, 11969204, 20149798]; formic acid.
DHCR24 controls production of 4,4-Dimethyl-5a-cholesta-8-en-3b-ol, 5alpha-cholesta-7,24-dien-3beta-ol, 7-dehydrodesmosterol, cholesta-5,7-dien-3beta-ol, desmosterol, lanosterol; cholesterol [PMID 6833883, 11519011, 17015489, 17984220, 18216769, 19520779 and 2 more]; 5alpha-cholest-8-en-3beta-ol [PMID 11519011, 14404284, 17984220, 19520779, 19520780, 26114596]; 5alpha-cholest-7-en-3beta-ol [PMID 3037232, 11519011, 17984220, 19520779, 19520780]; 24,25-dihydrolanosterol [PMID 1577721, 3356951, 3746668, 14404284, 23050906, 24095826].
EBP controls production of cholesterol; 5alpha-cholesta-7,24-dien-3beta-ol [PMID 2422166, 9894009, 10391218, 10391219, 12133002]; 5alpha-cholest-8-en-3beta-ol [PMID 11111101].
FDFT1 controls production of squalene [PMID 1318747, 7864626, 10896663].
Each of FDPS, GGPS1 controls production of geranyl diphosphate [PMID 9741684, 10026212, 16684881, 33246356]; 2-trans,6-trans-farnesyl diphosphate.
HMGCR controls production of Coenzyme A, mevalonic acid.
HMGCS2 controls production of Coenzyme A; (3S)-3-hydroxy-3-methylglutaryl-CoA [PMID 1358203, 7893153, 11479731].
HSD17B7 controls production of 4alpha-methylzymosterol [PMID 12829805].
IDI1 controls production of prenyl diphosphate [PMID 8806705]; isopentenyl diphosphate.
LIPA controls production of cholesteryl ester, water.
LSS controls production of lanosterol [PMID 5918048, 8593458, 14766201, 17925399, 17925400, 18830876 and 1 more].
MSMO1 controls production of 4a-Carboxy-4b-methyl-5a-cholesta-8,24-dien-3b-ol.
MVD controls production of isopentenyl diphosphate.
MVK controls production of (R)-5-phosphomevalonic acid.
NSDHL controls production of 3-Keto-4-methylzymosterol.
PMVK controls production of (R)-5-diphosphomevalonic acid [PMID 6833883, 11111079, 14729858, 16519518, 17015489, 18216769].
SC5D controls production of 5alpha-cholest-7-en-3beta-ol; cholesta-5,7-dien-3beta-ol [PMID 10344195, 10786622, 12189593, 12812989, 14404284, 26114596].
SOAT1 controls production of water; cholesteryl ester [PMID 8049197, 8407899, 9756920, 10438503, 11584272, 15850387 and 2 more].
SQLE controls production of (S)-2,3-epoxysqualene [PMID 10666321].
TM7SF2 controls production of 14-demethyllanosterol [PMID 12618959, 16784888].
Coenzyme A reacts with acetoacetyl-CoA.
acetoacetyl-CoA reacts with acetyl-CoA, water.
acetyl-CoA reacts with water.
hexadecanoic acid reacts with cholesterol.
prenyl diphosphate reacts with isopentenyl diphosphate.
isopentenyl diphosphate reacts with geranyl diphosphate.

Genes (23): ACAT1, ACAT2, CYP51A1, DHCR24, EBP, FDFT1, FDPS, GGPS1, HMGCR, HMGCS2, HSD17B7, IDI1, LIPA, LSS, MSMO1, MVD, MVK, NSDHL, PMVK, SC5D, SOAT1, SQLE, TM7SF2
Small molecules (35): (3S)-3-hydroxy-3-methylglutaryl-CoA; (R)-5-diphosphomevalonic acid; (R)-5-phosphomevalonic acid; (S)-2,3-epoxysqualene; 14-demethyllanosterol; 2-trans,6-trans-farnesyl diphosphate; 24,25-dihydrolanosterol; 3-Keto-4-methylzymosterol; 4,4-Dimethyl-5a-cholesta-8-en-3b-ol; 4,4-dimethyl-5alpha-cholesta-8,14,24-trien-3beta-ol; 4a-Carboxy-4b-methyl-5a-cholesta-8,24-dien-3b-ol; 4alpha-methylzymosterol; 5alpha-cholest-7-en-3beta-ol; 5alpha-cholest-8-en-3beta-ol; 5alpha-cholesta-7,24-dien-3beta-ol; 7-dehydrodesmosterol; 8-Dehydrocholesterol; Coenzyme A; acetoacetyl-CoA; acetyl-CoA; calciol; cholesta-5,7-dien-3beta-ol; cholesterol; cholesteryl ester; desmosterol; formic acid; geranyl diphosphate; hexadecanoic acid; isopentenyl diphosphate; lanosterol; mevalonic acid; prenyl diphosphate; squalene; water; zymosterol

Pathway: Lovastatin Action Pathway